MNXR177104: RXN-8185.c

Reaction: echinenone + a reduced two electron carrier + O2 = canthaxanthin + Acceptor + H2O
Not balanced or not checked.
Compounds:
- echinenone (MNXM3591; chebi:4746), C40H54O, charge 0, SMILES CC1=C(/C=C/C(C)=C/C=C/C(C)=C/C=C/C=C(C)/C=C/C=C(C)/C=C/C2=C(C)C(=O)CCC2(C)C)C(C)(C)CCC1
- a reduced two electron carrier (MNXM36; metacycM:Donor-H2), H4*, charge 0, SMILES [H][*]([H])([H])[H]
- O2 (MNXM735438; chebi:15379), O2, charge 0, SMILES O=O
- canthaxanthin (MNXM3938; chebi:3362), C40H52O2, charge 0, SMILES CC1=C(/C=C/C(C)=C/C=C/C(C)=C/C=C/C=C(C)/C=C/C=C(C)/C=C/C2=C(C)C(=O)CCC2(C)C)C(C)(C)CCC1=O
- Acceptor (MNXM8975; keggC:C00028)
- H2O (WATER; mnx:WATER), H2O, charge 0, SMILES [H]O[H]
EC numbers: 1.14.99.-

The same reaction in each source database:
- ModelSEED rxn24670 (RXN-8185.c): O2 + Echinenone + Donor-H2 = H2O + 2 H+ + Canthaxanthin + Acceptor
